MIBiG BGC0001944: funisamine

Organism: Streptosporangium sp. (NCBI taxon 47486)
Biosynthetic class: PKS
Locus: MH128143.1
Annotation: completeness unknown, quality questionable.

Compounds
- funisamine: C62H99NO18S, 1177.6583 Da; SMILES CCCC(CC/C=C/C=C/C=C/C=C/C(=O)O)[C@@H](/C(=C/C=C/C=C/C=C/C=C/C=C/C=C/C[C@@H](C(C)C(=O)C(C)[C@H](C[C@H](/C=C/C[C@@H](C[C@H](C[C@H](C[C@H](C[C@H](C[C@@H](C[C@H](CC(CCCN)O)O)O)O)O)O)O)O)O)O)OS(=O)(=O)O)/C)O; structure evidence: NMR (1H, 13C, HSQC, COSY, TOCSY, HMBC, NOESY) [doi:10.1128/AEM.01125-18]; Mass spectrometry (High resolution (FT-ICR)) [doi:10.1128/AEM.01125-18]; MS/MS (HRMS/MS analysis) [doi:10.1128/AEM.01125-18]; Other (UV spectroscopy) [doi:10.1128/AEM.01125-18]; database ids npatlas:NPA028507

Genes, in cluster order
- AXI91529.1: FunR1
- AXI91530.1: FunA1
- AXI91531.1: FunT1
- AXI91532.1: FunA2
- AXI91533.1: FunA3. predicted role: biosynthetic, additional
- AXI91534.1: FunA4
- AXI91535.1: FunA5. predicted role: biosynthetic, additional; domain order PKS_KR
- AXI91536.1: FunR2. predicted role: regulatory
- AXI91537.1: FunR3. predicted role: biosynthetic, additional
- AXI91538.1: FunA6. predicted role: biosynthetic, additional
- AXI91539.1: FunA7. predicted role: biosynthetic, additional; domains fabH
- AXI91540.1: FunA8. predicted role: biosynthetic, additional; domain order PKS_ER
- AXI91541.1: FunO1
- AXI91542.1: FunA9. predicted role: biosynthetic, additional; domain order ACPS
- AXI91543.1: FunA10
- AXI91544.1: FunA11. predicted role: biosynthetic, additional; domain order Thioesterase
- AXI91545.1: FunP8. predicted role: biosynthetic; domain order PKS_Docking_Nterm - PKS_KS(Modular-KS) - PKS_AT - PKS_DH - PKS_KR - ACP - Thioesterase
- AXI91546.1: FunP7. predicted role: biosynthetic; domain order PKS_Docking_Nterm - PKS_KS(Modular-KS) - PKS_AT - PKS_DH - PKS_ER - PKS_KR - PKS_PP - PKS_KS(Modular-KS) - PKS_AT - PKS_DH - PKS_KR - PKS_PP - PKS_KS(Modular-KS) - PKS_AT - PKS_DH - PKS_KR - PKS_PP - PKS_KS(Modular-KS) - PKS_AT - PKS_DH - PKS_KR - PKS_PP - PKS_Docking_Cterm
- AXI91547.1: FunP6. predicted role: biosynthetic; domain order PKS_Docking_Nterm - PKS_KS(Modular-KS) - PKS_AT - PKS_DH - PKS_KR - PKS_PP - PKS_KS(Modular-KS) - PKS_AT - PKS_KR - PKS_PP - PKS_Docking_Cterm
- AXI91548.1: FunP5. predicted role: biosynthetic; domain order PKS_Docking_Nterm - PKS_KS(Modular-KS) - PKS_AT - PKS_DH - PKS_KR - ACP - PKS_KS(Modular-KS) - PKS_AT - PKS_DH - PKS_KR - PKS_PP - PKS_KS(Modular-KS) - PKS_AT - PKS_DH - PKS_KR - PKS_PP - PKS_KS(Modular-KS) - PKS_AT - PKS_DH - PKS_KR - PKS_PP - PKS_Docking_Cterm
- AXI91549.1: FunP4. predicted role: biosynthetic; domain order PKS_Docking_Nterm - PKS_KS(Modular-KS) - PKS_AT - PKS_KR - PKS_PP - PKS_KS(Modular-KS) - PKS_AT - PKS_DH - PKS_KR - PKS_PP - PKS_KS(Modular-KS) - PKS_AT - PKS_DH - PKS_KR - PKS_PP - PKS_Docking_Cterm
- AXI91550.1: FunP3. predicted role: biosynthetic; domain order PKS_KS(Modular-KS) - PKS_AT - PKS_KR - PKS_PP - PKS_KS(Modular-KS) - PKS_AT - PKS_KR - PKS_PP - PKS_Docking_Cterm
- AXI91551.1: FunP2. predicted role: biosynthetic; domain order PKS_Docking_Nterm - PKS_KS(Modular-KS) - PKS_AT - PKS_DHt - PKS_KR - PKS_PP - PKS_Docking_Cterm
- AXI91552.1: FunP1. predicted role: biosynthetic; domain order PKS_PP - PKS_KS(Modular-KS) - PKS_AT - PKS_KR - PKS_PP - PKS_KS(Modular-KS) - PKS_AT - PKS_KR - PKS_PP - PKS_KS(Modular-KS) - PKS_AT - PKS_KR - ACP - PKS_KS(Modular-KS) - PKS_AT - PKS_KR - PKS_PP - PKS_KS(Modular-KS) - PKS_AT - PKS_KR - PKS_PP - PKS_KS(Modular-KS) - PKS_AT - PKS_KR - ACP - PKS_KS(Modular-KS) - PKS_AT - PKS_KR - PKS_PP - PKS_KS(Modular-KS) - PKS_AT - PKS_KR - PKS_PP - PKS_KS(Modular-KS) - PKS_AT - PKS_DH - PKS_KR - PKS_PP - PKS_Docking_Cterm
- AXI91553.1: FunA12. predicted role: other
- AXI91554.1: FunR4. predicted role: regulatory
- AXI91555.1: FunO2
- AXI91556.1: FunO3
- AXI91557.1: FunA13
- AXI91558.1: FunR5. predicted role: regulatory
- AXI91559.1: FunR6. predicted role: regulatory
- AXI91560.1: FunT2. predicted role: transport
- AXI91561.1: FunT3. predicted role: transport
- AXI91562.1: FunA14
- AXI91563.1: FunR7. predicted role: regulatory
- AXI91564.1: FunS1
- AXI91565.1: FunS2. predicted role: biosynthetic, additional; domain order AMP-binding
- AXI91566.1: FunS3. predicted role: biosynthetic, additional; domain order PKS_AT
- AXI91567.1: FunR8. predicted role: regulatory
- AXI91568.1: FunA15

References: PMID 30030223, doi:10.1128/AEM.01125-18